Regulon: Cg1143 regulon
Organism: Corynebacterium jeikeium K411
Source: RegPrecise 3
Regulator type: Transcription factor
Size: 6 genes in 2 operons
Method: comparative genomics reconstruction; positions are relative to the first gene's start codon
Regulator family: GntR/Others
Regulator locus tag: jk0404
Regulog: Cg1143 - Corynebacteriaceae

Regulated operons:
- COG1914-COG4336. Site: GGATTGTTGAACAACAT at -55 (score 5.5). Genes: COG1914 (jk0402): Mn2+ and Fe2+ transporters of the NRAMP family; COG4336 (jk0403): hypothetical protein possibly connected to lactam utilization and allophanate hydrolase.
- COG1540-alhAB-alhC-Cg1143. Site: ACATTGTTGAACAATCC at -68 (score 6.2). Genes: COG1540 (jk0407): Uncharacterized proteins, homologs of lactam utilization protein B; alhAB (jk0406): Putative allophanate hydrolase 2, subunits 1 and 2 fusion (EC 3.5.1.54); alhC (jk0405): Urea carboxylase (EC 6.3.4.6); Cg1143 (jk0404): Transcriptional regulator, GntR family.
